Equation: butanal + NAD(+) + CoA = butanoyl-CoA + NADH + H(+)
Left side:
- butanal: CHEBI:15743; formula C4H8O, charge 0; SMILES CCCC=O
- NAD(+) [NAD(1−)]: CHEBI:57540; formula C21H26N7O14P2, charge -1; SMILES NC(=O)c1ccc[n+]([C@@H]2O[C@H](COP(=O)([O-])OP(=O)([O-])OC[C@H]3O[C@@H](n4cnc5c(N)ncnc54)[C@H](O)[C@@H]3O)[C@@H](O)[C@H]2O)c1
- CoA [coenzyme A(4−)]: CHEBI:57287; formula C21H32N7O16P3S, charge -4; SMILES CC(C)(COP(=O)([O-])OP(=O)([O-])OC[C@H]1O[C@@H](n2cnc3c(N)ncnc32)[C@H](O)[C@@H]1OP(=O)([O-])[O-])[C@@H](O)C(=O)NCCC(=O)NCCS
Right side:
- butanoyl-CoA [butyryl-CoA(4−)]: CHEBI:57371; formula C25H38N7O17P3S, charge -4; SMILES CCCC(=O)SCCNC(=O)CCNC(=O)[C@H](O)C(C)(C)COP(=O)([O-])OP(=O)([O-])OC[C@H]1O[C@@H](n2cnc3c(N)ncnc32)[C@H](O)[C@@H]1OP(=O)([O-])[O-]
- NADH [NADH(2−)]: CHEBI:57945; formula C21H27N7O14P2, charge -2; SMILES NC(=O)C1=CN([C@@H]2O[C@H](COP(=O)([O-])OP(=O)([O-])OC[C@H]3O[C@@H](n4cnc5c(N)ncnc54)[C@H](O)[C@@H]3O)[C@@H](O)[C@H]2O)C=CC1
- H(+) [hydron]: CHEBI:15378; formula H, charge 1; SMILES [H+]
Reaction SMILES (left to right): [H]C(=O)CCC.NC(=O)C1=CC=C[N+]([C@@H]2O[C@H](COP(=O)([O-])OP(=O)([O-])OC[C@H]3O[C@@H](N4C=NC5=C4N=CN=C5N)[C@H](O)[C@@H]3O)[C@@H](O)[C@H]2O)=C1.CC(C)(COP(=O)([O-])OP(=O)([O-])OC[C@H]1O[C@@H](N2C=NC3=C2N=CN=C3N)[C@H](O)[C@@H]1OP(=O)([O-])[O-])[C@@H](O)C(=O)NCCC(=O)NCCS>>CCCC(=O)SCCNC(=O)CCNC(=O)[C@H](O)C(C)(C)COP(=O)([O-])OP(=O)([O-])OC[C@H]1O[C@@H](N2C=NC3=C2N=CN=C3N)[C@H](O)[C@@H]1OP(=O)([O-])[O-].NC(=O)C1=CN([C@@H]2O[C@H](COP(=O)([O-])OP(=O)([O-])OC[C@H]3O[C@@H](N4C=NC5=C4N=CN=C5N)[C@H](O)[C@@H]3O)[C@@H](O)[C@H]2O)C=CC1.[H+]
Status: approved, chemically balanced.

Literature: PMID:23614353

Enzyme classification: EC 1.2.1.57, butanal dehydrogenase
Cross-references: MetaCyc BUTANAL-DEHYDROGENASE-RXN; KEGG R01172
Rhea entry RHEA:22968.
